Organism: Homo sapiens
Category: Metabolite Pathway / Drug Action

Reactions and transport
1. Transport: Calcium [Endoplasmic Reticulum] => Calcium [Cytoplasm]; transporter: Inositol 1,4,5-trisphosphate receptor type 1 (ITPR1)
2. Histamine H1 receptor (Homo sapiens)_Gαq (Homo sapiens)_Guanosine diphosphate_Gβγ (Homo sapiens) (HRH1, GNAQ, GNB1, GNG2) => Histamine_Histamine H1 receptor (Homo sapiens) (HRH1) + Guanosine triphosphate_Gαq (Homo sapiens) (GNAQ) + Gβγ (GNB1, GNG2); in Cell Membrane
3. Water + phosphatidylinositol 4,5-bisphosphate => 1,2-diacyl-sn-glycerol + Inositol 1,4,5-trisphosphate; catalyst: 1-phosphatidylinositol 4,5-bisphosphate phosphodiesterase beta-1 (PLCB1); in Cell Membrane

Regulation
[Guanosine triphosphate:Gαq] activates (+) Phospholipase C, beta 1
Histamine activates (+) [Histamine H1 receptor:Gαq:Guanosine diphosphate:Gβγ]
1,2-Diacyl-sn-glycerol activates (+) protein kinase C beta
Inositol 1,4,5-trisphosphate activates (+) Inositol 1,4,5-trisphosphate receptor type 1 (ITPR1)
protein kinase C beta activates (+) Nuclear factor NF-kappa-B p105 subunit (NFKB1)
Calcium activates (+) protein kinase C beta
Clocinizine inhibits (-) [Histamine:Histamine H1 receptor]

Linked pathways
Mast Cells Release Histamine via Histamine

Proteins
Gβ (GNB1, P62873); Protein kinase C beta type (PRKCB, P05771); Inositol 1,4,5-trisphosphate receptor type 1 (ITPR1, Q14643); Guanine nucleotide-binding protein G(q) subunit alpha (GNAQ, P50148); 1-phosphatidylinositol 4,5-bisphosphate phosphodiesterase beta-1 (PLCB1, Q9NQ66); Gγ (GNG2, P59768); Nuclear factor NF-kappa-B p105 subunit (NFKB1, P19838); Histamine H1 receptor (HRH1, P35367)

Metabolites
1,2-diacyl-sn-glycerol; Calcium; Clocinizine; Guanosine diphosphate; Guanosine triphosphate; Histamine; Inositol 1,4,5-trisphosphate; Water; phosphatidylinositol 4,5-bisphosphate

Description
Clocinizine is a first-generation diphenylmethylpiperazine H1-antihistamine. H1-antihistamines interfere with the agonist action of histamine at the H1 receptor and are administered to attenuate inflammatory process in order to treat conditions such as allergic rhinitis, allergic conjunctivitis, and urticaria. Reducing the activity of the NF-κB immune response transcription factor through the phospholipase C and the phosphatidylinositol (PIP2) signalling pathways also decreases antigen presentation and the expression of pro-inflammatory cytokines, cell adhesion molecules, and chemotactic factors. Furthermore, lowering calcium ion concentration leads to increased mast cell stability which reduces further histamine release. First-generation antihistamines readily cross the blood-brain barrier and cause sedation and other adverse central nervous system (CNS) effects (e.g. nervousness and insomnia). Second-generation antihistamines are more selective for H1-receptors of the peripheral nervous system (PNS) and do not cross the blood-brain barrier. Consequently, these newer drugs elicit fewer adverse drug reactions.

References
PMID 22035879, PMID 7913608, PMID 2174351, PMID 7680815, PMID 11118617, PMID 10760467, PMID 9628581, PMID 27108799, PMID 3095147, PMID 16710414, PMID 10833460, PMID 17974005

Pathway: Clocinizine H1-Antihistamine Action (SMP0062788, PW063744)